TYRP1 (Homo sapiens): relations recorded in Comparative Toxicogenomics Database
Pathway Commons computed the links between genes from records about chemicals. Many just mean that two genes share a chemical or a treatment in the cited papers.

TYRP1 has its expression controlled by NOG [PMID 27188386].
TYRP1 is affected by (+)-artemisinic acid [PMID 23063590]; (-)-epigallocatechin 3-gallate [PMID 20706672]; 2-(2-amino-3-methoxyphenyl)chromen-4-one [PMID 28601556]; 4,4'-sulfonyldiphenol [PMID 31601247]; 4-tert-butylphenol [PMID 15816839]; 5-fluorouracil [PMID 24737281]; CGP 52608 [PMID 28238834]; Copper [PMID 23700242]; FR900359 [PMID 37730182]; Lasiocarpine [PMID 32234424]; Manganese [PMID 17175027, 26745496]; N-Nitrosopyrrolidine [PMID 32234424]; O-methyleugenol [PMID 32234424]; Pomiferin [PMID 20706672]; Resveratrol [PMID 17460731, 20706672]; Rosavin [PMID 20706672]; SB 203580 [PMID 28601556]; Zinc deficiency [PMID 23700242]; aflatoxin B1 [PMID 20106945, 21632981]; afzelin [PMID 27287415]; all-trans-retinoic acid [PMID 23724009]; atrazine [PMID 22378314]; benzo[a]pyrene [PMID 15034205, 20106945, 21632981, 30157460, 32234424]; bis(2-chloroethyl) sulfide [PMID 31785464]; bis(2-ethylhexyl) phthalate [PMID 31163220].
TYRP1 is affected by bisphenol A [PMID 31601247]; cannabidiol [PMID 28601556]; chlorogenic acid [PMID 20706672]; colforsin daropate hydrochloride [PMID 17460731, 23700242, 28601556]; dioxygen [PMID 17175027]; dorsomorphin [PMID 27188386]; doxorubicin [PMID 29803840]; emodin [PMID 26972667]; formaldehyde [PMID 23649840]; gemcitabine [PMID 17039268]; genistein [PMID 20706672]; lamivudine [PMID 15784690]; manganese(II) chloride [PMID 17175027, 26745496]; nickel sulfate [PMID 22714537]; puerarin [PMID 20706672]; rotenone [PMID 29955902]; testosterone enanthate [PMID 17440010]; triclosan [PMID 30510588]; valproic acid [PMID 23179753, 28001369]; vemurafenib [PMID 26640592]; vorinostat [PMID 27188386]; zidovudine [PMID 15784690].
TYRP1 is in a complex with RORA.